CalO2, Cytochrome P450 (MITE MITE0000008; uniprot Q8KND6, genpept AAM94799.1)

Organism: Micromonospora echinospora
Cluster: calicheamicin (MIBiG BGC0000033)
Cofactors: Heme, Fe
Entry pending

Reaction 1: hydroxylation. Hydroxylation of iodinated orsellenic acid derivate, assumed to be bound to coenzyme A
  COc1cc(O)c(I)c(C)c1C(=O)SCCNC(=O)CCNC(=O)[C@H](O)C(C)(C)COP(=O)(O)OP(=O)(O)OC[C@H]1O[C@@H](n2cnc3c(N)ncnc32)[C@H](O)[C@@H]1OP(=O)(O)O => COc1c(O)c(O)c(I)c(C)c1C(=O)SCCNC(=O)CCNC(=O)[C@H](O)C(C)(C)COP(=O)(O)OP(=O)(O)OC[C@H]1O[C@@H](n2cnc3c(N)ncnc32)[C@H](O)[C@@H]1OP(=O)(O)O (Substrate bound to coenzyme A) [intermediate]
  reaction SMARTS: [#16:1](-[#6:15]-[#6:16]-[#7:17]-[#6:18](=[#8:61])-[#6:19]-[#6:20]-[#7:21]-[#6:22](=[#8:60])-[#6@@:23](-[#6:25](-[#6:59])(-[#6:58])-[#6:26]-[#8:27]-[#15:28](=[#8:57])(-[#8:56])-[#8:29]-[#15:30](=[#8:55])(-[#8:54])-[#8:31]-[#6:32]/[#6@@:33]1-[#6@@:48](\[#8:49]-[#15:50](=[#8:53])(-[#8:52])-[#8:51])-[#6@@:46](\[#8:47])-[#6@:35](/[#7:36]2:[#6:45]:[#7:44]:[#6:38]3:[#6:39](:[#7:41]:[#6:42]:[#7:43]:[#6:37]:2:3)-[#7:40])-[#8:34]-1)/[#8:24])-[#6:2](=[#8:14])-[#6:3]1:[#6:11](-[#8:12]-[#6:13]):[#6:10]:[#6:8](-[#8:9]):[#6:6](-[I:7]):[#6:4]:1-[#6:5]>>[#16:1](-[#6:15]-[#6:16]-[#7:17]-[#6:18](=[#8:61])-[#6:19]-[#6:20]-[#7:21]-[#6:22](=[#8:60])-[#6@@:23](-[#6:25](-[#6:58])(-[#6:59])-[#6:26]-[#8:27]-[#15:28](=[#8:57])(-[#8:56])-[#8:29]-[#15:30](=[#8:55])(-[#8:54])-[#8:31]-[#6:32]/[#6@@:33]1-[#6@@:48](\[#8:49]-[#15:50](=[#8:53])(-[#8:51])-[#8:52])-[#6@@:46](\[#8:47])-[#6@:35](/[#7:36]2:[#6:45]:[#7:44]:[#6:38]3:[#6:39](:[#7:41]:[#6:42]:[#7:43]:[#6:37]:2:3)-[#7:40])-[#8:34]-1)/[#8:24])-[#6:2](=[#8:14])-[#6:3]1:[#6:11](-[#8:12]-[#6:13]):[#6:10](-[#8]):[#6:8](-[#8:9]):[#6:6](-[I:7]):[#6:4]:1-[#6:5]
  evidence: In vitro assay; doi:10.1002/prot.22131
Reaction 2: hydroxylation. Hydroxylation of iodinated orsellenic acid derivate, assumed to be bound to 4'-phosphopantetheine
  COc1cc(O)c(I)c(C)c1C(=O)SCCNC(=O)CCNC(=O)[C@H](O)C(C)(C)COP(=O)(O)O => COc1c(O)c(O)c(I)c(C)c1C(=O)SCCNC(=O)CCNC(=O)[C@H](O)C(C)(C)COP(=O)(O)O (Substrate bound to 4'-phosphopantetheine) [intermediate]
  reaction SMARTS: [#6:1]-[#6:2](-[#6@@:10](/[#8:21])-[#6:11](-[#7:13]-[#6:14]-[#6:15]-[#6:16](-[#7:18]-[#6:19]-[#6:20]-[#16:22]-[#6:23](-[#6:25]1:[#6:34](-[#6:35]):[#6:32](-[I:33]):[#6:30](-[#8:31]):[#6:29]:[#6:26]:1-[#8:27]-[#6:28])=[#8:24])=[#8:17])=[#8:12])(-[#6:4]-[#8:5]-[#15:6](-[#8:9])(-[#8:8])=[#8:7])-[#6:3]>>[#6:3]-[#6:2](-[#6:1])(-[#6:4]-[#8:5]-[#15:6](=[#8:7])(-[#8:8])-[#8:9])-[#6@:10](-[#6:11](=[#8:12])-[#7:13]-[#6:14]-[#6:15]-[#6:16](=[#8:17])-[#7:18]-[#6:19]-[#6:20]-[#16:22]-[#6:23](=[#8:24])-[#6:25]1:[#6:26](-[#8:27]-[#6:28]):[#6:29](-[#8]):[#6:30](-[#8:31]):[#6:32](-[I:33]):[#6:34]:1-[#6:35])\[#8:21]
  evidence: In vitro assay; doi:10.1002/prot.22131

References: doi:10.1002/prot.22131